GUSB (glucuronidase, beta)
Signalling relations curated in SPIKE. Organism: Homo sapiens.

Interacts with: CES1 (IP) [PMID 16189514]